Organism: Mus musculus
Source: TRRUST v2
Content: regulatory links found by sentence-based text mining and checked by hand

Repressed targets (1):
- Nanog (Nanog homeobox): PMID 19785031

Transcription factor: Smarce1 (SWI/SNF related BAF chromatin remodeling complex subunit E1)
